Organism: Mus musculus

Components:
- Suv39h1 (Histone-lysine N-methyltransferase SUV39H1, UniProt O54864)
- Sirt1 (NAD-dependent protein deacetylase sirtuin-1, UniProt Q923E4)
- Rrp8 (Ribosomal RNA-processing protein 8, UniProt Q9DB85)

Rhea reactions: RHEA:60276
Evidence: biological system reconstruction evidence based on orthology evidence used in manual assertion (ECO:0005544)

Complex: eNoSc complex
Complex Portal accession: CPX-468
Also called: energy dependent nucleolar silencing complex; Nml:Suv39h:Sir2l1 complex; Kiaa0409:Kmt1a:Sir2l1 complex

A chromatin silencing complex that recruits histone-modifying enzymes and upregulates silencing of rDNA in response to glucose starvation. Upon glucose starvation, elevation of NAD+/NADP+ ratio activates Sirt1, leading to histone H3 deacetylation followed by dimethylation of H3 at Lys-9 (H3K9me2) by Suv39h1 and the formation of silent chromatin in the rDNA locus. Glucose deprivation increases the affinity between Sirt1 and Suv39h1 and consequently strengthens the interaction between Rrp8 and Sirt1.

Gene Ontology: histone H3K9 methyltransferase activity (GO:0046974); nucleosomal DNA binding (GO:0031492); histone deacetylase activity (GO:0004407); negative regulation of transcription, DNA-templated (GO:0045892); chromatin silencing at rDNA (GO:0000183); regulation of transcription by glucose (GO:0046015); negative regulation of cell cycle (GO:0045786); eNoSc complex (GO:0061773); energy homeostasis (GO:0097009); cellular response to glucose starvation (GO:0042149); histone reader activity (GO:0140566); rDNA binding (GO:0000182); nucleolus (GO:0005730)